Activated, presynaptic neuron 1
Key event 1349, AOP-Wiki

Level of organisation: Molecular
Downstream events: Increased, glutamate; Activation, Glutamate-gated chloride channels; Decreased, Ionotropic GABA receptor chloride channel conductance

Part of:
- Molecular events lead to epilepsy (AOP 215, as key event)
- presynaptic neuron 1 activation to epilepsy (AOP 230, as molecular initiating event)
- Neuron defect induced early behavioral change (AOP 471, as key event)